MNXR197554: Lyxose isomerase

Reaction: L-xylulose (MNXM1371095) = beta-L-lyxopyranose (MNXM4641)
Mass and charge balanced.
Compounds:
- L-xylulose (MNXM1371095; chebi:17399), C5H10O5, charge 0, SMILES O=C(CO)[C@H](O)[C@@H](O)CO
- beta-L-lyxopyranose (MNXM4641; chebi:147210), C5H10O5, charge 0, SMILES O[C@@H]1[C@H](O)[C@@H](O)CO[C@@H]1O
EC numbers: 5.1.3; 5.3.1.-

The same reaction in each source database:
- BiGG LYXI (Lyxose isomerase): L-Xylulose = L-Lyxose
- MetaCyc LYXISOM-RXN: beta-L-lyxopyranose <=> L-xylulose
- Rhea 28058: L-lyxopyranose = L-xylulose
